Complex: bZIP transcription factor complex, CEBPG-CEBPG
Organism: Homo sapiens
Complex Portal accession: CPX-516
Also called: C/EBPgamma complex
Assembly: Homodimer

Transcription factor complex which binds to a specific DNA consensus sequence to regulate transcription.

Properties: Dimerization is mediated by the basic leucine-zipper (bZIP) 60-80 amino acid domain, consisting of a highly conserved DNA binding basic region and a more diversified leucine zipper dimerization region. The latter domain adopts an alpha helical structure where leucine, or leucine-like, side chains line up on the same side of the helix and interact with the alpha helix of the leucine zipper of the other family member to enable dimer formation. DNA binding specificity appears to be linked to low-affinity binding sites which guide transcription factors to their cognate target sites.

Gene Ontology: RNA polymerase II transcription regulator complex (GO:0090575); RNA polymerase II transcription regulatory region sequence-specific DNA binding (GO:0000977); DNA-binding transcription factor activity, RNA polymerase II-specific (GO:0000981); nucleus (GO:0005634); regulation of transcription by RNA polymerase II (GO:0006357)

Components:
CEBPG (CCAAT/enhancer-binding protein gamma, UniProt P53567), 2 copies

Evidence: physical interaction evidence used in manual assertion (ECO:0000353); intact:EBI-26586131
References: PMID 23661758, PMID 28186491